Dimethylallyl diphosphate biosynthesis in Bacillus anthracis (strain CDC 684 / NRRL 3495)

Class: Isoprenoid biosynthesis

Sub-pathway: dimethylallyl diphosphate from (2E)-4-hydroxy-3-methylbutenyl diphosphate
Step 1 of 1: 4-hydroxy-3-methylbut-2-enyl diphosphate reductase, gene ispH (BAMEG_4550), UniProt C3LKW7, EC 1.17.7.4
  isopentenyl diphosphate + 2 oxidized [2Fe-2S]-[ferredoxin] + H2O = (2E)-4-hydroxy-3-methylbut-2-enyl diphosphate + 2 reduced [2Fe-2S]-[ferredoxin] + 2 H(+) [RHEA:24488]
  dimethylallyl diphosphate + 2 oxidized [2Fe-2S]-[ferredoxin] + H2O = (2E)-4-hydroxy-3-methylbut-2-enyl diphosphate + 2 reduced [2Fe-2S]-[ferredoxin] + 2 H(+) [RHEA:24825]
  Cofactors: [4Fe-4S] cluster
  Function: Catalyzes the conversion of 1-hydroxy-2-methyl-2-(E)-butenyl 4-diphosphate (HMBPP) into a mixture of isopentenyl diphosphate (IPP) and dimethylallyl diphosphate (DMAPP). Acts in the terminal step of the DOXP/MEP pathway for isoprenoid precursor biosynthesis.
  Evidence for the pathway: by sequence model
